Organism: Mus musculus

Ligands in cell-cell communication lists:
- A0A0G2JEU2: listed by OmniPath ligrecextra; inhibition
- A6H5Z6: listed by OmniPath ligrecextra; inhibition
- Grem1 (Gremlin-1): listed by OmniPath ligrecextra; inhibition
- Grem2 (Gremlin-2): listed by OmniPath ligrecextra; inhibition
- Lefty1 (Left-right determination factor 1): listed by OmniPath ligrecextra; inhibition
- Lefty2 (Left-right determination factor 2): listed by OmniPath ligrecextra; inhibition
- Nbl1 (Neuroblastoma suppressor of tumorigenicity 1): listed by OmniPath ligrecextra; inhibition
- Nog (Noggin): listed by OmniPath ligrecextra; inhibition

Receptor: Gdf6
Protein name: Growth/differentiation factor 6